archaeosine biosynthesis I

Source: MetaCyc pathway diagram

Processes:
1. a guanine15 in archaeal tRNA + preQ0 => preQ0 at position 15 of an archaeal tRNA + guanine
   catalysed by: TgtA
2. gln + H2O + preQ0 at position 15 of an archaeal tRNA => glu + archaeosine at position 15 of an archaeal tRNA
   catalysed by: ArcS

Identifier: PWY-6711
